Reaction: Reduced acceptor (MNXM1102420) + adenine (MNXM168) + 4-hydroxybenzaldehyde (MNXM577) = 4-Hydroxybenzyladenine (MNXM164303) + ubiquinone-0 (MNXM7858) + H2O (WATER)
Not balanced or not checked.

The same reaction in each source database:
- SABIO-RK: H2O + 2,3-Dimethoxy-5-methyl-1,4-benzoquinone + 4-Hydroxybenzyladenine = Adenine + 4-Hydroxybenzaldehyde + Reduced acceptor

Names: cytokinin dehydrogenase
EC numbers: 1.5.99.12 (cytokinin dehydrogenase)
Source identifiers: SABIO-RK 6633
MetaNetX MNXR132835
